SEED subsystem: Succinate dehydrogenase

General graphical overview of Respiratory subsystems
:http://brucella.uchicago.edu/SubsystemForum/showthread.php?t=95

Variant codes:
1-4 subunit succinate dehydrogenase (2 catalitic+2 anchor subunits), 0r 3 subunits (1.5-cytochrome subunit is missing) or (1.11) 4 subunit succinate dehydrogenase + hypothetical fumarate reductase flavoprotein (hypothetical oxidoreductase, not related??)
2-4 subunit fumarate reductase , or (2.11)- 4 subunits or (2.10)-3-subunits succinate dehydrogenase
3-4 or 3 subunit succinate dehydrogenase and 4 or 3 (or 1-soluble) subunit fumarate reductase
4-3 subunit succinate dehydrogenase and 3 subunit fumarate reductase
5-3 subunit succinate dehydrogenase (or, in some cases, fumarate reductase?)
6-4 subunit succinate dehydrogenase and 3 subunit fumarate reductase
7-3 subunit fumarate reductase
8-2 subunit succinate dehydrogenase or fumarate reductase (only catalitic subunits are present): soluble succinate dehydrogenase?
9-hypothetical fumarate reductase subunit only

Overview and notes:

The super-macromolecular respiratory complex II (succinate:quinone oxidoreductase) couples the oxidation of succinate in the matrix / cytoplasm to the reduction of quinone in the membrane. This function directly connects the Krebs cycle and the aerobic respiratory chain. The complex has been isolated from several sources and appears to be highly homologous in terms of the subunit composition and prosthetic groups. In general, it consists of three to four different subunits and contains one FAD, three distinct types of FeS cluster and one or two protoheme IX as prosthetic groups. FAD binds covalently to the largest flavoprotein subunit (60-75 kDa) and all FeS clusters are probably located in the second largest iron-sulfur subunit (25-30 kDa). These two subunits constitute a peripheral portion of complex II, which can function as a water-soluble succinate dehydrogenase upon release from membranes. In extreme halophile Halobacterium salinarium (f. halobium) and an extreme thermoacidophile Sulfolobus acidocaldarius strain DSM 639 66-kDa flavoprotein subunits derived from their membrane-bound complexes can alone function as a water-soluble succinate dehydrogenases. The reverse reaction has a function in anaerobic respiration as electron acceptor and is known as Fumarate reductase. Succynate dehydrogenase and Fumarate reductase have the same EC number.
For succinate:quinone oxidoreductase activity, however, two (or one in Bacillus subtilis enzyme ) smaller membrane-spanning subunits are required. This lipophilic part of respiratory complex II usually carries one (e.g. mitochondrial, E. coli, and P. denitrificans complexes II) or two protoheme groups (e.g. B. subtilis complex II). Aside from the structural importance, the functional role of protoheme has not been clarified. Protoheme center of the Escherichia coli enzyme is almost fully reduced by succinate and can be re-oxidized by fumarate, and that of highly active Paracoccus denitrificans complex II is not reducible at all ; B. subtilis complex II contains two protoheme centers in a single membrane-anchor subunit (cytochrome b558), of which only one is fully reducible by succinate . The absence of any heme group in Sulfolobus complex II indicates that the low-potential heme b in other respiratory complex II may not be involved in the redox intermediates of the electron transfer from succinate to quinone.
Functional differences of lipophilic subunits may be ,probably, guessed from their sequences. There are quit distant from E.coli cytochrome b-556 groups of anchor proteins ,for instance, in: Bacilli (cytochrome B-558), Patracocci,Xanthomonas and Eucarya (cytochrome B-560),Archaea. Membrane-anchor subunits are less homologous compared to the cases of the flavoprotein and iron-sulfur subunits of mitochondrial and aerobic bacterial respiratory complexes II . From the other side, a comprehensive phylogenetic analysis of the core subunits of succinate:quinone oxidoreductases and quinol:fumarate oxidoreductases show that the classification of the enzymes based on the type of the membrane anchor fully correlates with the specific characteristics of the two core subunits. In general cytochrome B-558 has a highest redox potential and can support both succinate and fumarate reductase activities. Cytochrome B-560 correlates with the lowest fumarate reductase activity of the complex.

Fumarate reductase complex in E.coli contains 2 catalitic subunits , homologous to ones of Succinate oxidoreductase complex and 2 specific hydrophobic anchor proteins. Mutations, physically located within the fumarate reductase anchor domain of E.coli, is manifested by altered catalytic properties, indicating that the intrinsic and extrinsic domains of fumarate reductase are conformationally connected. Helicobacter pylori fumarate reductase is composed by 3 subunits, one of which is cytochrome b polypeptide. Shewanella putrefaciens produces a soluble fumarate reductase ( flavocytochrome c) under anaerobic growth conditions. This protein shares sequence similarity with the catalytic subunits of membrane-bound fumarate reductases from Escherichia coli and works in combination with CymA is an immediate electron donor.

Flavoprotein and iron-sulphur subunits are homologous in Succinate dehydrogenase and Fumarate reductase. I decided to leave annotations for those subunits as Succinate dehydrogenase subunits. Nevertheless, proteins belonging to Fumarate reductase complex can be distinguished by their position in a genome: they always belong to Fumarate reductase anchor (like in E.coli) or Fumarate reductase cytochrome b protein (like in Heliobacter) gene cluster.Sometimes there are only catalitic subunits present in a genome, that likely represent soluble form of fumarate reductase (by analogy to known soluble Shewanella putrefaciens enzyme). I am leaving fumarate-reductase related functions as the spreadsheet entries also because there might be proteins, which particular function could not be distinqueshed.

Succinate dehydrogenase anchor protein is missing in Cyanobacteria and some other organisms. If it is really required in those particular organisms(no experimental data yet) it should be non-ortologous to known ones and is likely not to belong to Succinate dehydrogenase gene cluster, as I found no good candidates looking briefly through related chromosome regions. There is one NCBI record on Nostoc punctiforme SDH anchor protein, which is doubtful;I put it in a separated column. I found few candidates in other organisms in which these functions were missing and annotated them as 'Hypothetical succinate dehydrogenase membrane anchor protein's.

Cytochrome B subunits differ by types of protohaem or other active group(s) they are baring,which is reflected in a protein sequences. Sequence difference is not strong enough to use the latter as a background for a detailed functional assignment. Unless there is experimental evidence, indications from PIR families or high homology to proteins with known properties, we consider those cytochromes to be of b-556 type.

There are no NCBI records regarding cyanobacterial Succinate dehydrogenase cytochrome b subunit. Nevertheless we found an alternative form by long-range homology in Prochlorococci, Synechococcy, Chlorobium as well as in some other bacteria. Synechocystis, Nostoc, Crocosphaera, Trichodesmium and Thermosynechococcus have the second putative alternative candidate for Succinate dehydrogenase cytochrome b subunit, homologous to a new form from Sulfolobus.The latter has a novel Center C composed by Fe2-S2 clusters, which is an inherent redox center in the archaeal complex II (Iwasaki et al,J Biol Chem. 2002 Oct 18;277(42):39642-8.). We annotated it homologs as: putative succinate dehydrogenase subunits C. (Old annotation for the protein from Sulfolobus was: Heterodisulfide reductase. Interesting, that 2-mercaptoethane-sulfonic acid (HS-CoM) was established as one of a direct electron donors for fumarate reductase in Methanobacteria). By analogy to Sulfolobus protein we can suggest that these subunits in cyanobacteria might have only structural but not functional role.




ScenarioInput CompoundsOutput CompoundsPaint on MapStatus in 240292.3



Citrate cycle (TCA cycle) (link to KEGG)